Signed pathway graph from Reactome. Organism: Homo sapiens.

- ATP activates or gives rise to (+) IRE1 homodimer (phosphorylated); ADP
- BiP:unfolded protein complex is a complex of IRE1:BiP Complex
- ERN1 is released or formed from IRE1:BiP Complex
- IRE1 homodimer is a complex of ERN1
- IRE1 homodimer activates or gives rise to (+) IRE1 homodimer (phosphorylated); ADP
- ADP activates or gives rise to (+) IRE1 homodimer (phosphorylated):ADP
- IRE1 homodimer (phosphorylated) activates or gives rise to (+) IRE1 homodimer (phosphorylated):ADP
- UniProt:P17861-2 XBP1 activates or gives rise to (+) UniProt:P17861-2 XBP1

Genes (2): ERN1, XBP1

Pathway: Activation of Chaperones by IRE1alpha